MNXR120442: reaction in the MetaNetX namespace

Reaction: NAD(P) + 6-O-demethylfusarubinaldehyde + a soluble [acyl-carrier protein] + 2 H2O = NAD(P)H + O-[S-(3,5,7,9,11,13-hexaoxotetradecanoyl)pantetheine-4'-phosphoryl]serine residue
Not balanced or not checked.
Compounds:
- NAD(P) (MNXM137; metacycM:NAD-P-OR-NOP), C21H25N7O14P2*, charge -1, SMILES [*]O[C@@H]1[C@H](O)[C@@H](COP(=O)([O-])OP(=O)([O-])OC[C@H]2O[C@@H]([N+]3=CC=CC(C(N)=O)=C3)[C@H](O)[C@@H]2O)O[C@H]1N1C=NC2=C(N)N=CN=C21
- 6-O-demethylfusarubinaldehyde (MNXM164376; metacycM:CPD-18181), C14H12O5, charge 0, SMILES CC(=O)CC1=CC2=C(C(O)=CC(O)=C2)C(O)=C1C=O
- a soluble [acyl-carrier protein] (MNXM740695; metacycM:ACP), C14H25N3O8PS*2, charge -1, SMILES [*]N[C@@H](COP(=O)([O-])OCC(C)(C)[C@@H](O)C(=O)NCCC(=O)NCCS)C([*])=O
- H2O (WATER; mnx:WATER), H2O, charge 0, SMILES [H]O[H]
- NAD(P)H (MNXM162231; metacycM:NADH-P-OR-NOP), C21H26N7O14P2*, charge -2, SMILES [*]O[C@@H]1[C@H](O)[C@@H](COP(=O)([O-])OP(=O)([O-])OC[C@H]2O[C@@H](N3C=CCC(C(N)=O)=C3)[C@H](O)[C@@H]2O)O[C@H]1N1C=NC2=C1N=CN=C2N
- O-[S-(3,5,7,9,11,13-hexaoxotetradecanoyl)pantetheine-4'-phosphoryl]serine residue (MNXM163665; chebi:142800), C28H39N3O15PS*2, charge -1, SMILES [*]N[C@@H](COP(=O)([O-])OCC(C)(C)[C@@H](O)C(=O)NCCC(=O)NCCSC(=O)CC(=O)CC(=O)CC(=O)CC(=O)CC(=O)CC(C)=O)C([*])=O
EC numbers: 2.3.1

The same reaction in each source database:
- MetaCyc RXN-16856: a pentadecane-2,4,6,8,10,12,14-heptonyl-[acp] + NAD(P)H + H+ => 6-O-demethylfusarubinaldehyde + a soluble [acyl-carrier protein] + 2 H2O + NAD(P)+
